SynGO synapse annotation of Ncs1
GO-CAM causal activity model. Organism: Rattus norvegicus.
Rationale: Study in the calyx of Held synapse to determine the effects of NCS-1 infusion into the presynaptic compartment. Figure 1a demonstrates that the infusion of NCS-1 leads to a transient (circa 5 minute) facilitation of the presynaptic Ca2+ current (measured very precisely in this synapse). Figure 1b demonstrates a negative shift in the current-voltage (I-V) curve of Ca2+ channels, suggesting a direct effect of the NCS-1 overexpression on Ca2+ channel properties. The inclusion of BAPTA together with NCS-1 abolished the effect on the I-V curve, suggesting that the effect of NCS-1 on the Ca2+ channels is Ca2+-dependent. Specifically, the 10 to 90% rise time of the Ca2+ current is faster is calyces where NCS-1 is infused, indicating a direct effect on channel properties. Figure 2 demonstrates that the Ca2+ current facilitation caused by the perfusion of NCS-1 occludes the Ca2+ current facilitation that is usually observed during paired-pulse stimulation. 6/6/2017 Pim A C-terminal peptide of NCS-1 that lacks the Ca-binding domain does not show the effect mentioned above, but blocks the effect of infused full length NCS-1 (Fig.4). This suggests that the Ca-effects are not mediated by a Ca-binding/buffering function of the protein, and are likely the result of direct interaction with the target protein (VGCC?). The SyNGO term 'calcium ion binding involved in regulation of presynaptic cytosolic calcium levels (GO:0099534)' is not relevant therefore for the NCS-1 protein.. Experimental description: Brainstem slices were prepared from Wister rats (14 - 18 days old) as described (1, 2).

Annotated activities:
1. activity of Ncs1 [over expression analysis, patch-clamp recording: PMID 11910115]
   part of: regulation of presynaptic cytosolic calcium ion concentration (occurs in calyx of Held) [PMID 11910115]

Gene products: Ncs1